ARL6IP4
Organism: Homo sapiens
Identifier: Q66PJ3
Protein name: ADP-ribosylation factor-like protein 6-interacting protein 4

Regulation collected from pathway and interaction resources:
- HIF1A (Hypoxia-inducible factor 1-alpha) regulates transcription of ARL6IP4 [HTRIdb; PMID 19828020]
- Binding partners, no direction known: ARL6 [HPRD, SPIKE; PMID 10508919, 16189514]; IKBKG [InnateDB, Lit-BM-17; PMID 20098747]; SRPK1 [HINT, InnateDB; PMID 23602568, 33961781]; SRPK2 [HINT, InnateDB, IntAct; PMID 23602568, 32707033]

Intercellular roles and location: intracellular